MNXR197013: 3-hydroxyjuglone reductase

Reaction: NADH + 3,5-dihydroxy-1,4-naphthoquinone + 2 H(+) = naphthalene-1,2,4,8-tetrol + NAD(+)
Mass and charge balanced.
Compounds:
- NADH (MNXM10; chebi:57945), C21H27N7O14P2, charge -2, SMILES NC(=O)C1=CN([C@@H]2O[C@H](COP(=O)([O-])OP(=O)([O-])OC[C@H]3O[C@@H](N4C=NC5=C4N=CN=C5N)[C@H](O)[C@@H]3O)[C@@H](O)[C@H]2O)C=CC1
- 3,5-dihydroxy-1,4-naphthoquinone (MNXM1369289; chebi:58026), C10H5O4, charge -1, SMILES O=C1C=C([O-])C(=O)C2=C1C=CC=C2O
- H(+) (MNXM1; mnx:PROTON), H, charge 1, SMILES [H+]
- naphthalene-1,2,4,8-tetrol (MNXM162414; chebi:133723), C10H8O4, charge 0, SMILES OC1=CC(O)=C(O)C2=C(O)C=CC=C12
- NAD(+) (MNXM8; chebi:57540), C21H26N7O14P2, charge -1, SMILES NC(=O)C1=CC=C[N+]([C@@H]2O[C@H](COP(=O)([O-])OP(=O)([O-])OC[C@H]3O[C@@H](N4C=NC5=C4N=CN=C5N)[C@H](O)[C@@H]3O)[C@@H](O)[C@H]2O)=C1
EC numbers: 1.1.1.M32

The same reaction in each source database:
- MetaCyc RXN-17964 (3-hydroxyjuglone reductase): 3,5-dihydroxy-1,4-naphthoquinol + NAD+ <= 3,5-dihydroxy-1,4-naphthoquinone + NADH + 2 H+
